L-lysine biosynthesis via DAP pathway in Psychrobacter cryohalolentis (strain ATCC BAA-1226 / DSM 17306 / VKM B-2378 / K5)

Class: Amino-acid biosynthesis

Sub-pathway: LL-2,6-diaminopimelate from (S)-tetrahydrodipicolinate (succinylase route)
Step 1 of 3: 2,3,4,5-tetrahydropyridine-2,6-dicarboxylate N-succinyltransferase, gene dapD (Pcryo_0725), UniProt Q1QCU5, EC 2.3.1.117
  (S)-2,3,4,5-tetrahydrodipicolinate + succinyl-CoA + H2O = (S)-2-succinylamino-6-oxoheptanedioate + CoA [RHEA:17325]
  Location: Cytoplasm
  Evidence for the pathway: by sequence model
Step 3 of 3: Succinyl-diaminopimelate desuccinylase, gene dapE (Pcryo_0549), UniProt Q1QDC1, EC 3.5.1.18
  N-succinyl-(2S,6S)-2,6-diaminopimelate + H2O = (2S,6S)-2,6-diaminopimelate + succinate [RHEA:22608]
  Cofactors: Zn(2+), Co(2+)
  Function: Catalyzes the hydrolysis of N-succinyl-L,L-diaminopimelic acid (SDAP), forming succinate and LL-2,6-diaminopimelate (DAP), an intermediate involved in the bacterial biosynthesis of lysine and meso-diaminopimelic acid, an essential component of bacterial cell walls.
  Evidence for the pathway: by sequence model

Sub-pathway: DL-2,6-diaminopimelate from LL-2,6-diaminopimelate
Step 1 of 1: Diaminopimelate epimerase, gene dapF (Pcryo_0220), UniProt Q1QE99, EC 5.1.1.7
  (2S,6S)-2,6-diaminopimelate = meso-2,6-diaminopimelate [RHEA:15393]
  Location: Cytoplasm
  Function: Catalyzes the stereoinversion of LL-2,6-diaminopimelate (L,L-DAP) to meso-diaminopimelate (meso-DAP), a precursor of L-lysine and an essential component of the bacterial peptidoglycan.
  Evidence for the pathway: by sequence model
